Ortholog: two-component system, cell cycle sensor histidine kinase PleC
KEGG ortholog K07716
Symbol: pleC
EC: 2.7.13.3

[Pathways]
* Two-component system (map02020)
* Cell cycle - Caulobacter (map04112)

[Functional classification]
* KEGG Orthology (KO) > Brite Hierarchies > Protein families: metabolism > Protein kinases
* KEGG Orthology (KO) > Brite Hierarchies > Protein families: signaling and cellular processes > Two-component system
* Enzymes > 2. Transferases > 2.7  Transferring phosphorus-containing groups > 2.7.13  Protein-histidine kinases > 2.7.13.3  histidine kinase
* Protein kinases > Histidine kinases > Cell cycle family [OT]
* Two-component system > Cell cycle family > PleC-PleD (cell fate control)

[Cross-references]
* COG: COG0642
* GO: 0000155

[References]
* Wang SP et al. A histidine protein kinase is involved in polar organelle development in Caulobacter crescentus. Proc Natl Acad Sci U S A 90:630-4 (1993) PMID:8421698
* Paul R et al. Allosteric regulation of histidine kinases by their cognate response regulator determines cell fate. Cell 133:452-61 (2008) PMID:18455986 [Caulobacter]
